A compound

Properties:
* Formula: C12H20O11
* Exact mass: 340.1006
* Mol weight: 340.28

Reactions:
* Cellobiose + Oxygen <=> this compound + Hydrogen peroxide (R01442, EC 1.1.99.18)
* Cellobiose + Acceptor <=> this compound + Reduced acceptor (R01443, EC 1.1.99.18)
* Cellobiose + Quinone <=> this compound + Hydroquinone (R02365, EC 1.1.99.18)

Name of this compound: Cellobiono-1,5-lactone
KEGG compound C01093
Also called: Cellobiose-1,5-lactone; Cellobionolactone

Comment:
* Same as: G10590

Cross-references:
* CAS: 52762-22-8
* PubChem: 4328
* NIKKAJI: J961.197E
